Reaction: a [protein]-L-lysine + O2 + H2O = NH4(+) + (S)-2-amino-6-oxohexanoate residue + H2O2
Mass and charge balanced.
Compounds:
- a [protein]-L-lysine (MNXM729235; metacycM:Protein-L-lysine), C6H13N2O*2, charge 1, SMILES [*]N[C@@H](CCCC[NH3+])C([*])=O
- O2 (MNXM735438; chebi:15379), O2, charge 0, SMILES O=O
- H2O (WATER; mnx:WATER), H2O, charge 0, SMILES [H]O[H]
- NH4(+) (MNXM729302; chebi:28938), H4N, charge 1, SMILES [H][N+]([H])([H])[H]
- (S)-2-amino-6-oxohexanoate residue (MNXM730445; chebi:131803), C6H9NO2*2, charge 0, SMILES [*]N[C@@H](CCCC=O)C([*])=O
- H2O2 (MNXM732620; chebi:16240), H2O2, charge 0, SMILES [H]OO[H]

The same reaction in each source database:
- MetaCyc: a [protein]-L-lysine + dioxygen + H2O => a [protein]-(S)-2-amino-6-oxohexanoate + ammonium + hydrogen peroxide

Names: protein-lysine 6-oxidase
EC numbers: 1.4.3.13 (protein-lysine 6-oxidase)
Source identifiers: MetaCyc PROTEIN-LYSINE-6-OXIDASE-RXN
MetaNetX MNXR148618
